Pathway: L-arginine biosynthesis
Organism: Salmonella typhi

Class: Amino-acid biosynthesis

Regulator: Arginine repressor, gene argR (STY3540), UniProt P0A1B4
  Location: Cytoplasm
  Function: Regulates arginine biosynthesis genes.

Sub-pathway: L-ornithine from N(2)-acetyl-L-ornithine (linear)
Step 1 of 1: Acetylornithine deacetylase, gene argE (STY3753), UniProt Q8Z308, EC 3.5.1.16
  N(2)-acetyl-L-ornithine + H2O = L-ornithine + acetate [RHEA:15941]
  Cofactors: Zn(2+), Co(2+), glutathione
  Location: Cytoplasm
  Evidence for the pathway: by sequence model

Sub-pathway: N(2)-acetyl-L-ornithine from L-glutamate
Step 1 of 4: Amino-acid acetyltransferase, gene argA (STY3130), UniProt Q8Z421, EC 2.3.1.1
  L-glutamate + acetyl-CoA = N-acetyl-L-glutamate + CoA + H(+) [RHEA:24292]
  Location: Cytoplasm
Step 2 of 4: Acetylglutamate kinase, gene argB (STY3751), UniProt P63558, EC 2.7.2.8
  N-acetyl-L-glutamate + ATP = N-acetyl-L-glutamyl 5-phosphate + ADP [RHEA:14629]
  Location: Cytoplasm
  Function: Catalyzes the ATP-dependent phosphorylation of N-acetyl-L-glutamate.
  Evidence for the pathway: by sequence model
Step 3 of 4: N-acetyl-gamma-glutamyl-phosphate reductase, gene argC (STY3752), UniProt Q8Z309, EC 1.2.1.38
  N-acetyl-L-glutamate 5-semialdehyde + phosphate + NADP(+) = N-acetyl-L-glutamyl 5-phosphate + NADPH + H(+) [RHEA:21588]
  Location: Cytoplasm
  Evidence for the pathway: by sequence model
Step 4 of 4: Acetylornithine/succinyldiaminopimelate aminotransferase, gene argD (STY4328), UniProt Q8Z1Z3, EC 2.6.1.11, 2.6.1.17
  N(2)-acetyl-L-ornithine + 2-oxoglutarate = N-acetyl-L-glutamate 5-semialdehyde + L-glutamate [RHEA:18049]
  N-succinyl-(2S,6S)-2,6-diaminopimelate + 2-oxoglutarate = (S)-2-succinylamino-6-oxoheptanedioate + L-glutamate [RHEA:11960]
  Cofactors: pyridoxal 5'-phosphate
  Location: Cytoplasm
  Function: Involved in both the arginine and lysine biosynthetic pathways.
  Evidence for the pathway: by sequence model

Sub-pathway: carbamoyl phosphate from bicarbonate
Step 1 of 1: Carbamoyl phosphate synthase small chain, gene carA (STY0076), UniProt Q8Z9L8, EC 6.3.5.5
  hydrogencarbonate + L-glutamine + 2 ATP + H2O = carbamoyl phosphate + L-glutamate + 2 ADP + phosphate + 2 H(+) [RHEA:18633]
  L-glutamine + H2O = L-glutamate + NH4(+) [RHEA:15889]
  Evidence for the pathway: by sequence model
Step 1 of 1: Carbamoyl phosphate synthase large chain, gene carB (STY0077), UniProt Q8Z9L7, EC 6.3.4.16, 6.3.5.5
  hydrogencarbonate + L-glutamine + 2 ATP + H2O = carbamoyl phosphate + L-glutamate + 2 ADP + phosphate + 2 H(+) [RHEA:18633]
  hydrogencarbonate + NH4(+) + 2 ATP = carbamoyl phosphate + 2 ADP + phosphate + 2 H(+) [RHEA:18029]
  Cofactors: Mg(2+), Mn(2+)
  Evidence for the pathway: by sequence model

Sub-pathway: L-arginine from L-ornithine and carbamoyl phosphate
Step 1 of 3: Ornithine carbamoyltransferase, gene argI (STY4807), UniProt Q8Z123, EC 2.1.3.3
  carbamoyl phosphate + L-ornithine = L-citrulline + phosphate + H(+) [RHEA:19513]
  Location: Cytoplasm
Step 2 of 3: Argininosuccinate synthase, gene argG (STY3470), UniProt Q8Z3H5, EC 6.3.4.5
  L-citrulline + L-aspartate + ATP = 2-(N(omega)-L-arginino)succinate + AMP + diphosphate + H(+) [RHEA:10932]
  Location: Cytoplasm
Step 3 of 3: Argininosuccinate lyase, gene argH (STY3750), UniProt Q8Z311, EC 4.3.2.1
  2-(N(omega)-L-arginino)succinate = fumarate + L-arginine [RHEA:24020]
  Location: Cytoplasm
  Evidence for the pathway: by sequence model
